Organism: Bacillus subtilis 168
Source: SubtiWiki

Genes in order:
1. ypuB (BSU_23340): unknown
2. ypuC/1 (BSU_23329): unknown
3. ypuC/2 (BSU_23330): unknown

Sigma factor: sigB

Operon: ypuB->ypuC/2 operon
